Curated chemical-gene interactions, Comparative Toxicogenomics Database
Organism: organism not stated

The compound results in decreased activity of protein:
- ACE (PMID 34116102)

Compound: Captopril (MeSH D002216)
